Caption: Molecular mechanisms of oestrogen action in cardiac cells, such as endothelial cells. Oestrogens can bind and activate the ERs, thereby inducing intracellular signalling cascades. Additionally, oestrogens influence other signalling pathways in the heart: oestrogens activate (i) the PI3K/Akt pathway, (ii) the Gq-coupled receptors, which results in the production of inositol trisphosphate (IP3) and the subsequent triggering of intracellular Ca2+ release and NO production, and (iii) the PKC/MAPK signal transduction pathways. All these signalling pathways are triggered at the level of the plasma membrane and activate intracellular cascades that converge to cytosolic targets and transcription factors and cofactors modulating gene expression. Finally, oestrogens can bind to mitochondria-specific receptors, through an increase in nuclear transcription of the nuclear respiratory factors (NRFs). MEK, mitogen-activated extracellular signal-regulated protein kinase; RAF, rapidly accelerated fibrosarcoma; ROS, reactive oxygen species.
Paper: Effects of biological sex on the pathophysiology of the heart. Loubina Fazal, et al. Br J Pharmacol. 2014 Feb;171(3):555-566. PMC3969072, F2
Pathway figure: Molecular mechanisms of oestrogen action in cardiac cells, such as endothelial cells
